Relations of Homo sapiens LINC01237 in Comparative Toxicogenomics Database, through Pathway Commons

LINC01237 is affected by Aflatoxin B2 alpha [PMID 30157460]; Nor-9-carboxy-delta9-THC [PMID 30521419]; acrylamide [PMID 32763439]; aflatoxin B1 [PMID 30157460]; benzo[a]pyrene [PMID 30157460]; benzo[e]pyrene [PMID 30157460]; methapyrilene [PMID 30157460]; propofol [PMID 35238236].